Reaction: 1-(5Z,8Z,11Z,14Z,17Z)-Eicosapentaenoyl-sn-glycerol-3-phosphate (MNXM1091660) + (9Z)-octadecenoate (MNXM1364393) = 1-5,8,11,14,17-eicosapentaenoyl-2-9-octadecenoyl-sn-glycerol-3-phosphate (MNXM1093576) + H2O (WATER)
Not balanced or not checked.
Compounds:
- 1-(5Z,8Z,11Z,14Z,17Z)-Eicosapentaenoyl-sn-glycerol-3-phosphate (MNXM1091660; biggM:1eicos58111417eg3p)
- (9Z)-octadecenoate (MNXM1364393; chebi:30823), C18H33O2, charge -1, SMILES CCCCCCCC/C=C\CCCCCCCC(=O)[O-]
- 1-5,8,11,14,17-eicosapentaenoyl-2-9-octadecenoyl-sn-glycerol-3-phosphate (MNXM1093576; biggM:pa205n31819Z)
- H2O (WATER; mnx:WATER), H2O, charge 0, SMILES [H]O[H]

The same reaction in each source database:
- BiGG: H+ + Octadecenoate (n-C18:1) + 1-(5Z,8Z,11Z,14Z,17Z)-Eicosapentaenoyl-sn-glycerol-3-phosphate = H2O H2O + 1-5,8,11,14,17-eicosapentaenoyl-2-9-octadecenoyl-sn-glycerol-3-phosphate

Names: Phospholipase A2 (20:5(5Z,8Z,11Z,14Z,17Z)/18:1(9Z)) (PA)

Source identifiers: BiGG PLA2PA_EPA_OLE_c
MetaNetX MNXR160845
